Therapeutic Potential of miRNAs for Type 2 Diabetes Mellitus: An Overview
Therapeutic Potential of miRNAs for Type 2 Diabetes Mellitus: An Overview. PADS Palihaderu, et al. Epigenet Insights. 2022;15:25168657221130041. PMC9575458, F2

Diagram of different miRNAs involves in the insulin signaling pathway. Once the insulin binds with the extracellular subunit of the INSR, intracellular subunits auto-phosphorylate, leading to the phosphorylation of IRS1/2. This leads to the activation of PI3K which, phosphorylating PIP2 to PIP3. The increased level of PIP3 activates the PDK-1 that activates the AKT which aids the translocation of GLUT4 to the cell membrane via the inactivation of AS160. The translocated GLUT4 can uptake glucose into the cell. Abbreviations: INSR, insulin signaling receptor; IRS-(1/2), insulin receptor substrate; PI3K, phosphoinositide 3-kinase; AKT2, serine/threonine kinase 2; PIP2, phosphaditylinositol bisphosphate; PIP3, phosphaditylinositol triphosphate; PTEN, phosphate and tensin homolog; PDK, phospoinositide dependent protein kinase-1; AKT, serine/threonine kinase; GLUT4, glucose transporter 4; GSV, GLUT4 storage vesicles.

Possible Homo sapiens genes, matched automatically to the figure's text: INSR, IRS1, IRS2, MIR1271, PTEN
Possible Mus musculus genes, matched automatically to the figure's text: Insr, Irs1, Irs2, Mir497, Pten
